Non-Antioxidant Properties of Alpha-Tocopherol Reduce the Anticancer Activity of Several Protein Kinase Inhibitors In Vitro
Non-Antioxidant Properties of α-Tocopherol Reduce the Anticancer Activity of Several Protein Kinase Inhibitors In Vitro . Stéphane Pédeboscq, et al. PLoS One. 2012;7(5):e36811. PMC3348137, F6

Two hypotheses may be arisen in regards to the non-antioxidant protective role of α-tocopherol against the action of preclinical and clinical protein kinase inhibitors. The vitamin may either act outside the cells by preventing the different drugs to enter within the cell (extracellular effects) or inside by blocking the signalling pathway leading to death (intracellular effect). In the first case, we could imagine that α-tocopherol directly binds to the cytotoxic compounds or change the permeability of the cytoplasmic membrane to render it impermeable to this kind of inhibitors. In the second case, α-tocopherol would either directly act on (i) the kinase inhibitor, (ii) their targets or (iii) a common signalling partner engaged upon kinase inhibitors treatment and supposedly leading to death ( = “x” protein).
